Organism: Methanococcus vannielii (strain ATCC 35089 / DSM 1224 / JCM 13029 / OCM 148 / SB)

Member: 3-phosphoshikimate 1-carboxyvinyltransferase, gene aroA (Mevan_0520), UniProt A6UPK5, EC 2.5.1.19
  3-phosphoshikimate + phosphoenolpyruvate => 5-O-(1-carboxyvinyl)-3-phosphoshikimate + phosphate [RHEA:21256]
  Location: Cytoplasm
  Evidence for the pathway: by sequence model

Sub-pathway: chorismate from D-erythrose 4-phosphate and phosphoenolpyruvate
Step 3 of 7: 3-dehydroquinate dehydratase, gene aroD (Mevan_0705), UniProt A6UQ39, EC 4.2.1.10
  3-dehydroquinate = 3-dehydroshikimate + H2O [RHEA:21096]
  Evidence for the pathway: by sequence model
Step 4 of 7: Shikimate dehydrogenase (NADP(+)), gene aroE (Mevan_0253), UniProt A6UNU0, EC 1.1.1.25
  shikimate + NADP(+) = 3-dehydroshikimate + NADPH + H(+) [RHEA:17737]
  Function: Involved in the biosynthesis of the chorismate, which leads to the biosynthesis of aromatic amino acids. Catalyzes the reversible NADPH linked reduction of 3-dehydroshikimate (DHSA) to yield shikimate (SA).
  Evidence for the pathway: by sequence model
Step 5 of 7: Shikimate kinase, gene aroK (Mevan_1331), UniProt A6URV6, EC 2.7.1.71
  shikimate + ATP = 3-phosphoshikimate + ADP + H(+) [RHEA:13121]
  Location: Cytoplasm
  Evidence for the pathway: by sequence model
Step 7 of 7: Chorismate synthase, gene aroC (Mevan_0644), UniProt A6UPX8, EC 4.2.3.5
  5-O-(1-carboxyvinyl)-3-phosphoshikimate = chorismate + phosphate [RHEA:21020]
  Cofactors: FMNH2
  Function: Catalyzes the anti-1,4-elimination of the C-3 phosphate and the C-6 proR hydrogen from 5-enolpyruvylshikimate-3-phosphate (EPSP) to yield chorismate, which is the branch point compound that serves as the starting substrate for the three terminal pathways of aromatic amino acid biosynthesis. This reaction introduces a second double bond into the aromatic ring system.
  Evidence for the pathway: by sequence model

Pathway: chorismate biosynthesis (metabolic intermediate biosynthesis) in Methanococcus vannielii (strain ATCC 35089 / DSM 1224 / JCM 13029 / OCM 148 / SB).
